LPS lipid A biosynthesis in Acholeplasma laidlawii (strain PG-8A)

Class: Bacterial outer membrane biogenesis

Member: Bifunctional protein GlmU, gene glmU (ACL_1036), UniProt A9NH16, EC 2.7.7.23, 2.3.1.157
  alpha-D-glucosamine 1-phosphate + acetyl-CoA = N-acetyl-alpha-D-glucosamine 1-phosphate + CoA + H(+) [RHEA:13725]
  N-acetyl-alpha-D-glucosamine 1-phosphate + UTP + H(+) = UDP-N-acetyl-alpha-D-glucosamine + diphosphate [RHEA:13509]
  Cofactors: Mg(2+)
  Location: Cytoplasm
  Function: Catalyzes the last two sequential reactions in the de novo biosynthetic pathway for UDP-N-acetylglucosamine (UDP-GlcNAc). The C-terminal domain catalyzes the transfer of acetyl group from acetyl coenzyme A to glucosamine-1-phosphate (GlcN-1-P) to produce N-acetylglucosamine-1-phosphate (GlcNAc-1-P), which is converted into UDP-GlcNAc by the transfer of uridine 5-monophosphate (from uridine 5-triphosphate), a reaction catalyzed by the N-terminal domain.
  Evidence for the pathway: by sequence model
